Secondary metabolite biosynthesis in Trichophyton mentagrophytes (strain ATCC MYA-4681 / CBS 112371) (Arthroderma benhamiae)

Class: Secondary metabolite biosynthesis

Member: Non-reducing polyketide synthase nscA, gene nscA, UniProt D4AWH3, EC 2.3.1.-
  Cofactors: pantetheine 4'-phosphate
  Function: Non-reducing polyketide synthase; part of the gene cluster that mediates the biosynthesis of neosartoricin B, a prenylated anthracenone that probably exhibits T-cell antiproliferative activity, suggestive of a physiological role as an immunosuppressive agent (PubMed:23758576). The non-reducing polyketide synthase nscA probably synthesizes and cyclizes the decaketide backbone (By similarity). The hydrolase nscB then mediates the product release through hydrolysis followed by spontaneous decarboxylation (By similarity). The prenyltransferase nscD catalyzes the addition of the dimethylallyl group to the aromatic C5 (By similarity). The FAD-dependent monooxygenase nscC is then responsible for the stereospecific hydroxylation at C2 (By similarity). Neosartoricin B can be converted into two additional compounds neosartoricins C and D (By similarity). Neosartoricin C is a spirocyclic compound that is cyclized through the attack of C3 hydroxyl on C14, followed by dehydration (By similarity). On the other hand, neosartoricin D is a further cyclized compound in which attack of C2 on C14 in neosartoricin C results in the formation of the acetal-containing dioxabicyclo-octanone ring (By similarity). Both of these compounds are novel and possibly represent related metabolites of the gene cluster (By similarity).
  Evidence for the pathway: curator inference (PMID:23758576)
Member: Lactamase-like protein nscB, gene nscB, UniProt D4AWH0, EC 3.1.-.-
  Cofactors: Zn(2+)
  Function: Lactamase-like protein; part of the gene cluster that mediates the biosynthesis of neosartoricin B, a prenylated anthracenone that probably exhibits T-cell antiproliferative activity, suggestive of a physiological role as an immunosuppressive agent (PubMed:23758576). The non-reducing polyketide synthase nscA probably synthesizes and cyclizes the decaketide backbone (By similarity). The hydrolase nscB then mediates the product release through hydrolysis followed by spontaneous decarboxylation (By similarity). The prenyltransferase nscD catalyzes the addition of the dimethylallyl group to the aromatic C5 (By similarity). The FAD-dependent monooxygenase nscC is then responsible for the stereospecific hydroxylation at C2 (By similarity). Neosartoricin B can be converted into two additional compounds neosartoricins C and D (By similarity). Neosartoricin C is a spirocyclic compound that is cyclized through the attack of C3 hydroxyl on C14, followed by dehydration (By similarity). On the other hand, neosartoricin D is a further cyclized compound in which attack of C2 on C14 in neosartoricin C results in the formation of the acetal-containing dioxabicyclo-octanone ring (By similarity). Both of these compounds are novel and possibly represent related metabolites of the gene cluster (By similarity).
  Evidence for the pathway: curator inference (PMID:23758576)
Member: FAD-dependent monooxygenase nscC, gene nscC, UniProt D4AWH1, EC 1.-.-.-
  Cofactors: FAD
  Function: FAD-dependent monooxygenase; part of the gene cluster that mediates the biosynthesis of neosartoricin B, a prenylated anthracenone that probably exhibits T-cell antiproliferative activity, suggestive of a physiological role as an immunosuppressive agent (PubMed:23758576). The non-reducing polyketide synthase nscA probably synthesizes and cyclizes the decaketide backbone (By similarity). The hydrolase nscB then mediates the product release through hydrolysis followed by spontaneous decarboxylation (By similarity). The prenyltransferase nscD catalyzes the addition of the dimethylallyl group to the aromatic C5 (By similarity). The FAD-dependent monooxygenase nscC is then responsible for the stereospecific hydroxylation at C2 (By similarity). Neosartoricin B can be converted into two additional compounds neosartoricins C and D (By similarity). Neosartoricin C is a spirocyclic compound that is cyclized through the attack of C3 hydroxyl on C14, followed by dehydration (By similarity). On the other hand, neosartoricin D is a further cyclized compound in which attack of C2 on C14 in neosartoricin C results in the formation of the acetal-containing dioxabicyclo-octanone ring (By similarity). Both of these compounds are novel and possibly represent related metabolites of the gene cluster (By similarity).
  Evidence for the pathway: curator inference (PMID:23758576)
Member: Prenyltransferase nscD, gene nscD, UniProt D4AWH2, EC 2.5.1.-
  Function: Prenyltransferase; part of the gene cluster that mediates the biosynthesis of neosartoricin B, a prenylated anthracenone that probably exhibits T-cell antiproliferative activity, suggestive of a physiological role as an immunosuppressive agent (PubMed:23758576). The non-reducing polyketide synthase nscA probably synthesizes and cyclizes the decaketide backbone (By similarity). The hydrolase nscB then mediates the product release through hydrolysis followed by spontaneous decarboxylation (By similarity). The prenyltransferase nscD catalyzes the addition of the dimethylallyl group to the aromatic C5 (By similarity). The FAD-dependent monooxygenase nscC is then responsible for the stereospecific hydroxylation at C2 (By similarity). Neosartoricin B can be converted into two additional compounds neosartoricins C and D (By similarity). Neosartoricin C is a spirocyclic compound that is cyclized through the attack of C3 hydroxyl on C14, followed by dehydration (By similarity). On the other hand, neosartoricin D is a further cyclized compound in which attack of C2 on C14 in neosartoricin C results in the formation of the acetal-containing dioxabicyclo-octanone ring (By similarity). Both of these compounds are novel and possibly represent related metabolites of the gene cluster (By similarity).
  Evidence for the pathway: curator inference (PMID:23758576)
